Thiosulfate sulfurtransferase glpE (glpE, b3425, UniProt P0A6V5)

Organism: Escherichia coli K-12 MG1655
EC: 2.8.1.1
Location: Cytoplasm
General function: Involved in thiosulfate sulfurtransferase activity
Specific function: Catalyzes, although with low efficiency, the sulfur transfer reaction from thiosulfate to cyanide. The relatively low affinity of glpE for both thiosulfate and cyanide suggests that these compounds are not the physiological substrates. Thioredoxin 1 or related dithiol proteins could instead be the physiological sulfur-acceptor substrate. Possible association with the metabolism of glycerol-phosphate remains to be elucidated

Reactions:
Cyanide + Thiosulfate => Thiocyanate + Sulfite + Hydrogen ion

Metabolites:
Cyanide; Hydrogen cyanide; Hydrogen ion; Sulfite; Thiocyanate; Thiosulfate

References:
PMID 9278503, PMID 11092948, PMID 19088907, PMID 1846566, PMID 3045764, PMID 16738553, PMID 10735872, PMID 11709175, PMID 8955387